Kinetic measurements of one enzymatic reaction
Homo sapiens: nucleoside-diphosphate kinase (EC 2.7.4.6).
  - forward direction; pH 7.5, 37 °C; concentration(ATP) 0.005 M, Vmax 0.000885 ± 7.167e-05 mol s^-1 g^-1, Km(dCDP) 0.00247 ± 0.00024 M, Vmax/Km(dCDP) 0.3583 l g^-1 s^-1
Pisum sativum: nucleoside-diphosphate kinase (EC 2.7.4.6), ndpk (Q9SP13). Source: Structure and mutational analysis of a plant mitochondrial nucleoside diphosphate kinase. Identification of residues involved in serine phosphorylation and oligomerization (PMID 15466238).
  - forward direction; rate law Michaelis-Menten; recombinant; 22 °C; Km(dCDP) 0.0002 ± 0.00014 M, Vmax 51.67 ± 2.333 M s^-1 g^-1, kcat 106 ± 48 s^-1, concentration(dCDP) 7e-05 to 0.0005 M
  - forward direction
Saccharomyces cerevisiae: nucleoside-diphosphate kinase (EC 2.7.4.6), YNK1 (P36010). Source: Saccharomyces cerevisiae nucleoside-diphosphate kinase: purification, characterization, and substrate specificity (PMID 1659321).
  - forward direction; rate law Michaelis-Menten; pH 7.8, 37 °C; concentration(dCDP) 0.0001 to 0.0005 M, concentration(unknown compound) 5e-08 mg/ml, Km(dCDP) 0.0005 M, Vmax 1.217e-10 mol/s, concentration(ATP) 0.002 to 0.005 M, Vmax/Km(dCDP) 6.083 s^-1
Saccharomyces cerevisiae: nucleoside-diphosphate kinase (EC 2.7.4.6), YNK1 (P36010). Source: The nucleoside diphosphate kinase from mimivirus: a peculiar affinity for deoxypyrimidine nucleotides (PMID 16957983).
  - forward direction; cofactor Mg2+; rate law Michaelis-Menten; pH 7.5; concentration(ATP) 0.001 M, concentration(unknown compound) 0.00065 mg/ml, concentration(Mg2+) 0.005 M, Km(dCDP) 0.0004 M, Vmax 6.333e-06 M s^-1, concentration(dCDP) 0 to 0.0005 M
  - reverse direction; cofactor Mg2+; rate law Michaelis-Menten; pH 7.5; concentration(Mg2+) 0.005 M, Km(dCTP) 0.00017 M, concentration(dCTP) 0 to 0.0005 M, Vmax 1.833e-06 M s^-1, concentration(ADP) 1.5e-05 M, concentration(unknown compound) 0.00065 mg/ml

Reaction: ATP + dCDP <-> ADP + dCTP (SABIO-RK)